alpha-D-GlcNAc-(1->P->6)-alpha-D-Glc-(1->2)-beta-D-Glc-(1->3)-alpha-D-GlcNAc-PP-Und (cpd47243) in ModelSEED biochemistry

formula C83H136N2O30P3, charge -3, mass 1734.904; SMILES CC(=O)N[C@H]1[C@@H](OP(=O)([O-])OC[C@H]2O[C@H](O[C@H]3[C@H](O[C@H]4[C@H](O)[C@@H](CO)O[C@H](OP(=O)([O-])OP(=O)([O-])OC/C=C(/C)CC/C=C(/C)CC/C=C(/C)CC/C=C(/C)CC/C=C(/C)CC/C=C(/C)CC/C=C(/C)CC/C=C(/C)CC/C=C(\C)CC/C=C(\C)CCC=C(C)C)[C@@H]4NC(C)=O)O[C@H](CO)[C@@H](O)[C@@H]3O)[C@H](O)[C@@H](O)[C@@H]2O)O[C@H](CO)[C@@H](O)[C@@H]1O; InChIKey AUVBDEPCOJGKAS-JLGZWKMJSA-K

Synonyms: N-acetyl-alpha-D-glucosaminyl-(1->phosphoryl->6)-alpha-D-glucopyranosyl-(1->2)-beta-D-glucopyranosyl-(1->3)-N-acetyl-alpha-D-glucosaminyl-diphospho-ditrans,octacis-undecaprenol

MetaCyc CPD-24122

Formed in:
- UDP-N-acetylglucosamine + alpha-D-Glc-(1->2)-beta-D-Glc-(1->3)-alpha-D-GlcNAc-PP-Und <=> H+ + UMP + alpha-D-GlcNAc-(1->P->6)-alpha-D-Glc-(1->2)-beta-D-Glc-(1->3)-alpha-D-GlcNAc-PP-Und (rxn59211)
Consumed in:
- dTDP-rhamnose + alpha-D-GlcNAc-(1->P->6)-alpha-D-Glc-(1->2)-beta-D-Glc-(1->3)-alpha-D-GlcNAc-PP-Und <=> H+ + dTDP + beta-L-Rha-(1->4)-alpha-D-GlcNAc-(1->P->6)-alpha-D-Glc-(1->2)-beta-D-Glc-(1->3)-alpha-D-GlcNAc-PP-Und (rxn60155)